Relations of Homo sapiens TRPV5 in PhosphoSitePlus, through Pathway Commons

TRPV5 has its phosphorylation controlled by PRKACA [PMID 21576356, 24828496]; PRKCA [PMID 17006539].